Anaplerotic Reactions in an organism that the file does not name
Subsystem of OptFlux repository model Nmb_iTM560, a genome-scale metabolic model of an organism that the file does not name. It holds 5 reactions and 4 genes.
The model file names no subsystems; reactions are grouped by the subsystem or pathway that their identifiers have in BiGG, VMH, KEGG or MetaCyc, so a group may be only a fragment of its pathway.

1. Malic enzyme (NAD), EC 1.1.1.38, 1.1.1.39
   L-Malate + NAD+ -> CO2 + NADH + Pyruvate  (cytosol)
   Genes: NMB0671

2. Malic enzyme (NADP), EC 1.1.1.40
   L-Malate + NADP+ -> CO2 + NADPH + Pyruvate  (cytosol)
   Genes: NMB0671

3. Inorganic diphosphatase, EC 3.6.1.1
   H2O + Diphosphate -> H+ + 2 Phosphate  (cytosol)
   Genes: NMB1467 or NMB0641

4. Inorganic triphosphatase, EC 3.6.1.25
   H2O + Inorganic triphosphate -> H+ + Phosphate + Diphosphate  (cytosol)
   Genes: NMB1467

5. Phosphoenolpyruvate carboxylase, EC 4.1.1.31
   CO2 + H2O + Phosphoenolpyruvate -> H+ + Oxaloacetate + Phosphate  (cytosol)
   Genes: NMB2061

Genes: NMB0671, NMB1467, NMB0641, NMB2061